iECO111_1330: Transport, Outer Membrane Porin (part 2 of 2)
Organism: Escherichia coli O111:H- str. 11128
271 reactions and 7 genes.

- Hydrogen peroxide [extracellular space] ⇌ Hydrogen peroxide [periplasm]. Hydrogen peroxide transport via diffusion (external), encoded by phoE [ECO111_0303] or ompF [ECO111_0997] or ompN [ECO111_1769] or ompC [ECO111_2952]. MetaNetX MNXR98640.
- H2O [extracellular space] ⇌ H2O [periplasm]. H2O transport via diffusion (extracellular to periplasm), encoded by ompA [ECO111_1025] or ompL [ECO111_4695] or ompC [ECO111_2952] or phoE [ECO111_0303] or ompG [ECO111_1704] or ompN [ECO111_1769] or ompF [ECO111_0997] (can also be spontaneous). Rhea 29668, 29669; MetaNetX MNXR98641.
- Hydrogen sulfide [extracellular space] ⇌ Hydrogen sulfide [periplasm]. H2s transport via diffusion (extracellular to periplasm), encoded by phoE [ECO111_0303] or ompF [ECO111_0997] or ompN [ECO111_1769] or ompC [ECO111_2952]. MetaNetX MNXR100494.
- Hydrogen [extracellular space] ⇌ Hydrogen [periplasm]. Hydrogen transport via diffusion (extracellular to periplasm), encoded by phoE [ECO111_0303] or ompF [ECO111_0997] or ompN [ECO111_1769] or ompC [ECO111_2952]. MetaNetX MNXR100495.
- L-Glutamate [extracellular space] ⇌ L-Glutamate [periplasm]. L-glutamate transport via diffusion (extracellular to periplasm), encoded by phoE [ECO111_0303] or ompF [ECO111_0997] or ompN [ECO111_1769] or ompC [ECO111_2952]. MetaNetX MNXR100301.
- D-Glyceraldehyde [extracellular space] ⇌ D-Glyceraldehyde [periplasm]. Glyceraldehyde transport via diffusion (extracellular to periplasm), encoded by phoE [ECO111_0303] or ompF [ECO111_0997] or ompN [ECO111_1769] or ompC [ECO111_2952]. MetaNetX MNXR100311.
- Hypoxanthine [extracellular space] ⇌ Hypoxanthine [periplasm]. Hypoxanthine transport via diffusion (extracellular to periplasm), encoded by phoE [ECO111_0303] or ompF [ECO111_0997] or ompN [ECO111_1769] or ompC [ECO111_2952]. MetaNetX MNXR100749.
- Mercury charged 2 [extracellular space] ⇌ Mercury charged 2 [periplasm]. Mercury (Hg+2) transport via diffusion (extracellular to periplasm), encoded by phoE [ECO111_0303] or ompF [ECO111_0997] or ompN [ECO111_1769] or ompC [ECO111_2952]. Rhea 32815, 32817; MetaNetX MNXR100625.
- H+ [extracellular space] ⇌ H+ [periplasm]. Proton transport via diffusion (extracellular to periplasm), encoded by ompF [ECO111_0997] or ompN [ECO111_1769] or ompC [ECO111_2952] or phoE [ECO111_0303]. Rhea 34980, 34981; MetaNetX MNXR100765.
- L-Histidine [extracellular space] ⇌ L-Histidine [periplasm]. L-histidine transport via diffusion (extracellular to periplasm), encoded by phoE [ECO111_0303] or ompF [ECO111_0997] or ompN [ECO111_1769] or ompC [ECO111_2952]. MetaNetX MNXR100649.
- L-Idonate [extracellular space] ⇌ L-Idonate [periplasm]. L-idonate transport via diffusion (extracellular to periplasm), encoded by phoE [ECO111_0303] or ompF [ECO111_0997] or ompN [ECO111_1769] or ompC [ECO111_2952]. MetaNetX MNXR100804.
- L-Homoserine [extracellular space] ⇌ L-Homoserine [periplasm]. L-homoserine transport via diffusion (extracellular to periplasm), encoded by phoE [ECO111_0303] or ompF [ECO111_0997] or ompN [ECO111_1769] or ompC [ECO111_2952]. MetaNetX MNXR100678.
- 3-(3-hydroxy-phenyl)propionate [extracellular space] ⇌ 3-(3-hydroxy-phenyl)propionate [periplasm]. 3-(3-hydroxyphenyl)propionate transport via diffusion (extracellular to periplasm), encoded by ompF [ECO111_0997] or ompN [ECO111_1769] or ompC [ECO111_2952] or phoE [ECO111_0303]. MetaNetX MNXR100697.
- L-Isoleucine [extracellular space] ⇌ L-Isoleucine [periplasm]. L-isoleucine transport via diffusion (extracellular to periplasm), encoded by phoE [ECO111_0303] or ompF [ECO111_0997] or ompN [ECO111_1769] or ompC [ECO111_2952]. MetaNetX MNXR100824.
- Hexanoate (n-C6:0) [extracellular space] ⇌ Hexanoate (n-C6:0) [periplasm]. Hexanoate transport via diffusion (extracellular to periplasm), encoded by ompC [ECO111_2952] or phoE [ECO111_0303] or ompF [ECO111_0997] or ompN [ECO111_1769]. MetaNetX MNXR100750.
- Isethionic acid [extracellular space] ⇌ Isethionic acid [periplasm]. Isethionate transport via diffusion (extracellular to periplasm), encoded by phoE [ECO111_0303] or ompF [ECO111_0997] or ompN [ECO111_1769] or ompC [ECO111_2952]. MetaNetX MNXR100881.
- IMP [extracellular space] ⇌ IMP [periplasm]. IMP transport via diffusion (extracellular to periplasm), encoded by phoE [ECO111_0303] or ompF [ECO111_0997] or ompN [ECO111_1769] or ompC [ECO111_2952]. MetaNetX MNXR100831.
- Indole [extracellular space] ⇌ Indole [periplasm]. Indole transport via diffusion (extracellular to periplasm), encoded by phoE [ECO111_0303] or ompF [ECO111_0997] or ompN [ECO111_1769] or ompC [ECO111_2952]. MetaNetX MNXR100836.
- Glycine betaine [extracellular space] ⇌ Glycine betaine [periplasm]. Glycine betaine transport via diffusion (extracellular to periplasm), encoded by phoE [ECO111_0303] or ompF [ECO111_0997] or ompN [ECO111_1769] or ompC [ECO111_2952]. Rhea 28945, 28944; MetaNetX MNXR100317.
- Myo-Inositol [extracellular space] ⇌ Myo-Inositol [periplasm]. Inositol transport via diffusion (extracellular to periplasm), encoded by phoE [ECO111_0303] or ompF [ECO111_0997] or ompN [ECO111_1769] or ompC [ECO111_2952]. Rhea 32867, 32869; MetaNetX MNXR100848.
- Glycerol 2-phosphate [extracellular space] ⇌ Glycerol 2-phosphate [periplasm]. Glycerol-2-phosphate transport via diffusion (extracellular to periplasm), encoded by ompC [ECO111_2952] or phoE [ECO111_0303] or ompF [ECO111_0997] or ompN [ECO111_1769]. MetaNetX MNXR100319.
- Potassium [extracellular space] ⇌ Potassium [periplasm]. Potassium transport via diffusion (extracellular to periplasm), encoded by phoE [ECO111_0303] or ompF [ECO111_0997] or ompN [ECO111_1769] or ompC [ECO111_2952]. Rhea 29463, 29464; MetaNetX MNXR100950.
- L-Lactate [extracellular space] ⇌ L-Lactate [periplasm]. L-lactate transport via diffusion (extracellular to periplasm), encoded by ompF [ECO111_0997] or ompN [ECO111_1769] or ompC [ECO111_2952] or phoE [ECO111_0303]. Rhea 34989, 34988; MetaNetX MNXR100999.
- Glycerol 3-phosphate [extracellular space] ⇌ Glycerol 3-phosphate [periplasm]. Glycerol-3-phosphate transport via diffusion (extracellular to periplasm), encoded by phoE [ECO111_0303] or ompF [ECO111_0997] or ompN [ECO111_1769] or ompC [ECO111_2952]. Rhea 34969, 34967; MetaNetX MNXR100308.
- L-alanine-D-glutamate [extracellular space] ⇌ L-alanine-D-glutamate [periplasm]. L-alanyl-D-glutamate transport via diffusion (extracellular to periplasm), encoded by ompC [ECO111_2952] or ompN [ECO111_1769] or phoE [ECO111_0303] or ompF [ECO111_0997]. Rhea 35127, 35128; MetaNetX MNXR101003.
- Lipoate [extracellular space] ⇌ Lipoate [periplasm]. Lipoate transport via diffusion (extracellular to periplasm), encoded by ompN [ECO111_1769] or ompC [ECO111_2952] or ompF [ECO111_0997] or phoE [ECO111_0303]. Rhea 29755, 29758; MetaNetX MNXR101092.
- L-alanine-L-glutamate [extracellular space] ⇌ L-alanine-L-glutamate [periplasm]. L-alanyl-L-glutamate transport via diffusion (extracellular to periplasm), encoded by ompC [ECO111_2952] or ompN [ECO111_1769] or phoE [ECO111_0303] or ompF [ECO111_0997]. Rhea 35136, 35137; MetaNetX MNXR101005.
- Lactose [extracellular space] ⇌ Lactose [periplasm]. Lactose transport via diffusion (extracellular to periplasm), encoded by phoE [ECO111_0303] or ompF [ECO111_0997] or ompN [ECO111_1769] or ompC [ECO111_2952]. MetaNetX MNXR101027.
- (R)-Glycerate [extracellular space] ⇌ (R)-Glycerate [periplasm]. D-glycerate transport via diffusion (extracellular to periplasm), encoded by phoE [ECO111_0303] or ompF [ECO111_0997] or ompN [ECO111_1769] or ompC [ECO111_2952]. MetaNetX MNXR100323.
- L-Leucine [extracellular space] ⇌ L-Leucine [periplasm]. L-leucine transport via diffusion (extracellular to periplasm), encoded by phoE [ECO111_0303] or ompF [ECO111_0997] or ompN [ECO111_1769] or ompC [ECO111_2952]. MetaNetX MNXR101057.
- L-Lysine [extracellular space] ⇌ L-Lysine [periplasm]. L-lysine transport via diffusion (extracellular to periplasm), encoded by phoE [ECO111_0303] or ompF [ECO111_0997] or ompN [ECO111_1769] or ompC [ECO111_2952]. MetaNetX MNXR101269.
- L-Lyxose [extracellular space] ⇌ L-Lyxose [periplasm]. L-Lyxose transport via diffusion (extracellular to periplasm), encoded by phoE [ECO111_0303] or ompF [ECO111_0997] or ompN [ECO111_1769] or ompC [ECO111_2952]. MetaNetX MNXR101272.
- D-Malate [extracellular space] ⇌ D-Malate [periplasm]. D-Malate transport via diffusion (extracellular to periplasm), encoded by ompC [ECO111_2952] or ompN [ECO111_1769] or phoE [ECO111_0303] or ompF [ECO111_0997]. MetaNetX MNXR101341.
- L-Malate [extracellular space] ⇌ L-Malate [periplasm]. Malate transport via diffusion (extracellular to periplasm), encoded by phoE [ECO111_0303] or ompF [ECO111_0997] or ompN [ECO111_1769] or ompC [ECO111_2952]. MetaNetX MNXR101367.
- D-Mannose 6-phosphate [extracellular space] ⇌ D-Mannose 6-phosphate [periplasm]. Mannose 6-phosphate transport via diffusion (extracellular to periplasm), encoded by phoE [ECO111_0303] or ompF [ECO111_0997] or ompN [ECO111_1769] or ompC [ECO111_2952]. MetaNetX MNXR101385.
- 2(alpha-D-Mannosyl)-D-glycerate [extracellular space] ⇌ 2(alpha-D-Mannosyl)-D-glycerate [periplasm]. 2-O-alpha-mannosyl-D-glycerate transport via diffusion (extracellular to periplasm), encoded by phoE [ECO111_0303] or ompF [ECO111_0997] or ompN [ECO111_1769] or ompC [ECO111_2952]. MetaNetX MNXR101395.
- D-Mannose [extracellular space] ⇌ D-Mannose [periplasm]. D-mannose transport via diffusion (extracellular to periplasm), encoded by phoE [ECO111_0303] or ompF [ECO111_0997] or ompN [ECO111_1769] or ompC [ECO111_2952]. MetaNetX MNXR101402.
- Glycolate [extracellular space] ⇌ Glycolate [periplasm]. Glycolate transport via diffusion (extracellular to periplasm), encoded by phoE [ECO111_0303] or ompF [ECO111_0997] or ompN [ECO111_1769] or ompC [ECO111_2952]. Rhea 29448, 29450; MetaNetX MNXR100333.
- Melibiose [extracellular space] ⇌ Melibiose [periplasm]. Melibiose transport via diffusion (extracellular to periplasm), encoded by phoE [ECO111_0303] or ompF [ECO111_0997] or ompN [ECO111_1769] or ompC [ECO111_2952]. MetaNetX MNXR138589.
- Methanol [extracellular space] ⇌ Methanol [periplasm]. Methanol transport via diffusion (extracellular to periplasm), encoded by ompN [ECO111_1769] or ompF [ECO111_0997] or ompC [ECO111_2952] or phoE [ECO111_0303]. Rhea 34873, 34872; MetaNetX MNXR101464.
- D-Methionine [extracellular space] ⇌ D-Methionine [periplasm]. D-methionine transport via diffusion (extracellular to periplasm), encoded by phoE [ECO111_0303] or ompF [ECO111_0997] or ompN [ECO111_1769] or ompC [ECO111_2952]. Rhea 34913, 34912; MetaNetX MNXR101473.
- L-Methionine Sulfoxide [extracellular space] ⇌ L-Methionine Sulfoxide [periplasm]. L-methionine S-oxide diffusion (extracellular), encoded by phoE [ECO111_0303] or ompF [ECO111_0997] or ompN [ECO111_1769] or ompC [ECO111_2952]. MetaNetX MNXR101483.
- S-Methyl-L-methionine [extracellular space] ⇌ S-Methyl-L-methionine [periplasm]. S-methyl-L-methionine transport via diffusion (extracellular to periplasm), encoded by phoE [ECO111_0303] or ompF [ECO111_0997] or ompN [ECO111_1769] or ompC [ECO111_2952]. MetaNetX MNXR101659.
- L-methionine-R-sulfoxide [extracellular space] ⇌ L-methionine-R-sulfoxide [periplasm]. L-methionine R-oxide diffusion (extracellular), encoded by phoE [ECO111_0303] or ompF [ECO111_0997] or ompN [ECO111_1769] or ompC [ECO111_2952]. MetaNetX MNXR138593.
- L-Methionine [extracellular space] ⇌ L-Methionine [periplasm]. L-methionine transport via diffusion (extracellular to periplasm), encoded by phoE [ECO111_0303] or ompF [ECO111_0997] or ompN [ECO111_1769] or ompC [ECO111_2952]. MetaNetX MNXR101493.
- D-Mannitol [extracellular space] ⇌ D-Mannitol [periplasm]. Mannitol transport via diffusion (extracellular to periplasm), encoded by phoE [ECO111_0303] or ompF [ECO111_0997] or ompN [ECO111_1769] or ompC [ECO111_2952]. MetaNetX MNXR101678.
- Manganese [extracellular space] ⇌ Manganese [periplasm]. Manganese (Mn+2) transport via diffusion (extracellular to periplasm), encoded by phoE [ECO111_0303] or ompF [ECO111_0997] or ompN [ECO111_1769] or ompC [ECO111_2952]. Rhea 28702, 28699; MetaNetX MNXR101670.
- Magnesium [extracellular space] ⇌ Magnesium [periplasm]. Magnesium (Mg+2) transport via diffusion (extracellular to periplasm), encoded by phoE [ECO111_0303] or ompF [ECO111_0997] or ompN [ECO111_1769] or ompC [ECO111_2952]. Rhea 29827, 29828; MetaNetX MNXR101507.
- Glycerol [extracellular space] ⇌ Glycerol [periplasm]. Glycerol transport via diffusion (extracellular to periplasm), encoded by phoE [ECO111_0303] or ompF [ECO111_0997] or ompN [ECO111_1769] or ompC [ECO111_2952]. Rhea 29676, 29678; MetaNetX MNXR100343.
- Minocycline [extracellular space] ⇌ Minocycline [periplasm]. Minocycline transport via diffusion (extracellular to periplasm), encoded by ompN [ECO111_1769] or ompC [ECO111_2952] or ompF [ECO111_0997] or phoE [ECO111_0303]. Rhea 35168, 35167; MetaNetX MNXR101582.
- Molybdate [extracellular space] ⇌ Molybdate [periplasm]. Molybdate transport via diffusion (extracellular to periplasm), encoded by phoE [ECO111_0303] or ompF [ECO111_0997] or ompN [ECO111_1769] or ompC [ECO111_2952]. Rhea 34909, 34907; MetaNetX MNXR101690.
- Methanesulfonate [extracellular space] ⇌ Methanesulfonate [periplasm]. Methanesulfonate transport via diffusion (extracellular to periplasm), encoded by phoE [ECO111_0303] or ompF [ECO111_0997] or ompN [ECO111_1769] or ompC [ECO111_2952]. MetaNetX MNXR101742.
- Nitrous oxide [extracellular space] ⇌ Nitrous oxide [periplasm]. Nitrious oxide transport via diffusion (extracellular to periplasm), encoded by phoE [ECO111_0303] or ompF [ECO111_0997] or ompN [ECO111_1769] or ompC [ECO111_2952]. MetaNetX MNXR101797.
- Nicotinate [extracellular space] ⇌ Nicotinate [periplasm]. Nicotinic acid transport via diffusion (extracellular to periplasm), encoded by phoE [ECO111_0303] or ompF [ECO111_0997] or ompN [ECO111_1769] or ompC [ECO111_2952]. MetaNetX MNXR101808.
- Nitrate [extracellular space] ⇌ Nitrate [periplasm]. Nitrate transport via diffusion (extracellular to periplasm), encoded by ompN [ECO111_1769] or phoE [ECO111_0303] or ompF [ECO111_0997] or ompC [ECO111_2952]. Rhea 34924, 34926; MetaNetX MNXR101992.
- Sodium [extracellular space] ⇌ Sodium [periplasm]. Sodium transport via diffusion (extracellular to periplasm), encoded by phoE [ECO111_0303] or ompF [ECO111_0997] or ompN [ECO111_1769] or ompC [ECO111_2952]. Rhea 34963, 34966; MetaNetX MNXR101804.
- Nitric oxide [extracellular space] ⇌ Nitric oxide [periplasm]. Nitric oxide transport via diffusion (extracellular to periplasm), encoded by phoE [ECO111_0303] or ompF [ECO111_0997] or ompN [ECO111_1769] or ompC [ECO111_2952]. MetaNetX MNXR101998.
- Ammonium [extracellular space] ⇌ Ammonium [periplasm]. Ammonia transport via diffusion (extracellular to periplasm), encoded by phoE [ECO111_0303] or ompF [ECO111_0997] or ompN [ECO111_1769] or ompC [ECO111_2952]. Rhea 28749, 28748; MetaNetX MNXR101950.
- Nickel [extracellular space] ⇌ Nickel [periplasm]. Nickel transport via diffusion (extracellular to periplasm), encoded by phoE [ECO111_0303] or ompF [ECO111_0997] or ompN [ECO111_1769] or ompC [ECO111_2952]. Rhea 29833, 29831; MetaNetX MNXR101958.
- NMN [extracellular space] ⇌ NMN [periplasm]. NMN transport via diffusion (extracellular to periplasm), encoded by phoE [ECO111_0303] or ompF [ECO111_0997] or ompN [ECO111_1769] or ompC [ECO111_2952]. Rhea 28485, 28483; MetaNetX MNXR101972.
- Nitrite [extracellular space] ⇌ Nitrite [periplasm]. Nitrite transport via diffusion (extracellular to periplasm), encoded by phoE [ECO111_0303] or ompF [ECO111_0997] or ompN [ECO111_1769] or ompC [ECO111_2952]. Rhea 28983, 28986; MetaNetX MNXR101912.
- Glycine [extracellular space] ⇌ Glycine [periplasm]. Glycine transport via diffusion (extracellular to periplasm), encoded by phoE [ECO111_0303] or ompF [ECO111_0997] or ompN [ECO111_1769] or ompC [ECO111_2952]. MetaNetX MNXR100371.
- Superoxide anion [extracellular space] ⇌ Superoxide anion [periplasm]. Superoxide anion transport via diffusion (extracellular to periplasm), encoded by ompN [ECO111_1769] or ompC [ECO111_2952] or phoE [ECO111_0303] or ompF [ECO111_0997]. MetaNetX MNXR102089.
- O2 [extracellular space] ⇌ O2 [periplasm]. Oxygen transport via diffusion (extracellular to periplasm), encoded by phoE [ECO111_0303] or ompF [ECO111_0997] or ompN [ECO111_1769] or ompC [ECO111_2952]. MetaNetX MNXR102090.
- Octanoate (n-C8:0) [extracellular space] ⇌ Octanoate (n-C8:0) [periplasm]. Octanoate transport via diffusion (extracellular to periplasm), encoded by phoE [ECO111_0303] or ompF [ECO111_0997] or ompN [ECO111_1769] or ompC [ECO111_2952]. Rhea 29761, 29762; MetaNetX MNXR99126.
- Ornithine [extracellular space] ⇌ Ornithine [periplasm]. Ornithine transport via diffusion (extracellular to periplasm), encoded by phoE [ECO111_0303] or ompF [ECO111_0997] or ompN [ECO111_1769] or ompC [ECO111_2952]. MetaNetX MNXR102223.
- Orotate [extracellular space] ⇌ Orotate [periplasm]. Orotate transport via diffusion (extracellular to periplasm), encoded by ompC [ECO111_2952] or ompN [ECO111_1769] or ompF [ECO111_0997] or phoE [ECO111_0303]. MetaNetX MNXR102230.
- Phenylacetaldehyde [extracellular space] ⇌ Phenylacetaldehyde [periplasm]. Phenethylacetaldehyde transport via diffusion (extracellular to periplasm), encoded by phoE [ECO111_0303] or ompF [ECO111_0997] or ompN [ECO111_1769] or ompC [ECO111_2952]. MetaNetX MNXR102312.
- Phenethylamine [extracellular space] ⇌ Phenethylamine [periplasm]. Phenethylamine transport via diffusion (extracellular to periplasm), encoded by phoE [ECO111_0303] or ompF [ECO111_0997] or ompN [ECO111_1769] or ompC [ECO111_2952]. Rhea 29745, 29744; MetaNetX MNXR102462.
- (R)-Pantothenate [extracellular space] ⇌ (R)-Pantothenate [periplasm]. Pantothenate transport via diffusion (extracellular to periplasm), encoded by phoE [ECO111_0303] or ompF [ECO111_0997] or ompN [ECO111_1769] or ompC [ECO111_2952]. Rhea 34978, 34975; MetaNetX MNXR103051.
- Propanal [extracellular space] ⇌ Propanal [periplasm]. Propanal transport via diffusion (extracellular to periplasm), encoded by phoE [ECO111_0303] or ompF [ECO111_0997] or ompN [ECO111_1769] or ompC [ECO111_2952]. MetaNetX MNXR103071.
- L-Prolinylglycine [extracellular space] ⇌ L-Prolinylglycine [periplasm]. L-Prolinylglycine transport via diffusion (extracellular to periplasm), encoded by phoE [ECO111_0303] or ompF [ECO111_0997] or ompN [ECO111_1769] or ompC [ECO111_2952]. MetaNetX MNXR103191.
- Propionate (n-C3:0) [extracellular space] ⇌ Propionate (n-C3:0) [periplasm]. Propionate transport via diffusion, encoded by ompN [ECO111_1769] or ompF [ECO111_0997] or ompC [ECO111_2952] or phoE [ECO111_0303]. MetaNetX MNXR103094.
- L-Proline [extracellular space] ⇌ L-Proline [periplasm]. L-proline transport via diffusion (extracellular to periplasm), encoded by ompN [ECO111_1769] or ompC [ECO111_2952] or phoE [ECO111_0303] or ompF [ECO111_0997]. MetaNetX MNXR103213.
- Psicoselysine [extracellular space] ⇌ Psicoselysine [periplasm]. Psicoselysine transporter via diffusion (extracellular), encoded by ompC [ECO111_2952] or ompN [ECO111_1769] or phoE [ECO111_0303] or ompF [ECO111_0997]. Rhea 28450, 28453; MetaNetX MNXR103228.
- Phenylpropanoate [extracellular space] ⇌ Phenylpropanoate [periplasm]. 3-phenylpropionate transport via diffusion (extracellular to periplasm), encoded by phoE [ECO111_0303] or ompF [ECO111_0997] or ompN [ECO111_1769] or ompC [ECO111_2952]. Rhea 29748, 29750; MetaNetX MNXR103136.
- Phosphonate [extracellular space] ⇌ Phosphonate [periplasm]. Phosphonate transport via diffusion (extracellular to periplasm), encoded by phoE [ECO111_0303] or ompF [ECO111_0997] or ompN [ECO111_1769] or ompC [ECO111_2952]. MetaNetX MNXR103151.
- O-Phospho-L-serine [extracellular space] ⇌ O-Phospho-L-serine [periplasm]. Phospho-L-serine transport via diffusion (extracellular to periplasm), encoded by phoE [ECO111_0303] or ompF [ECO111_0997] or ompN [ECO111_1769] or ompC [ECO111_2952]. MetaNetX MNXR103246.
- Pyridoxamine [extracellular space] ⇌ Pyridoxamine [periplasm]. Pyridoxamine transport via diffusion (extracellular), encoded by ompC [ECO111_2952] or ompF [ECO111_0997] or ompN [ECO111_1769] or phoE [ECO111_0303]. Rhea 28468, 28467; MetaNetX MNXR103358.
- Pyridoxine [extracellular space] ⇌ Pyridoxine [periplasm]. Pyridoxine transport via diffusion (extracellular), encoded by ompC [ECO111_2952] or ompF [ECO111_0997] or ompN [ECO111_1769] or phoE [ECO111_0303]. Rhea 28472, 28470; MetaNetX MNXR103364.
- Pyridoxal [extracellular space] ⇌ Pyridoxal [periplasm]. Pyridoxal transport via diffusion (extracellular), encoded by ompC [ECO111_2952] or ompF [ECO111_0997] or ompN [ECO111_1769] or phoE [ECO111_0303]. Rhea 28462, 28465; MetaNetX MNXR103370.
- Putrescine [extracellular space] ⇌ Putrescine [periplasm]. Putrescine transport via diffusion (extracellular to periplasm), encoded by phoE [ECO111_0303] or ompF [ECO111_0997] or ompN [ECO111_1769] or ompC [ECO111_2952]. MetaNetX MNXR103339.
- Pyruvate [extracellular space] ⇌ Pyruvate [periplasm]. Pyruvate transport via diffusion (extracellular to periplasm), encoded by phoE [ECO111_0303] or ompF [ECO111_0997] or ompN [ECO111_1769] or ompC [ECO111_2952]. MetaNetX MNXR103384.
- Quinate [extracellular space] ⇌ Quinate [periplasm]. Quinate transport via diffusion (extracellular to periplasm), encoded by ompC [ECO111_2952] or ompN [ECO111_1769] or phoE [ECO111_0303] or ompF [ECO111_0997]. Rhea 35197, 35195; MetaNetX MNXR103397.
- Alpha-D-Ribose 5-phosphate [extracellular space] ⇌ Alpha-D-Ribose 5-phosphate [periplasm]. Ribose 5-phosphate transport via diffusion (extracellular to periplasm), encoded by phoE [ECO111_0303] or ompF [ECO111_0997] or ompN [ECO111_1769] or ompC [ECO111_2952]. MetaNetX MNXR103411.
- D-Ribose [extracellular space] ⇌ D-Ribose [periplasm]. Ribose transport via diffusion (extracellular to periplasm), encoded by phoE [ECO111_0303] or ompF [ECO111_0997] or ompN [ECO111_1769] or ompC [ECO111_2952]. MetaNetX MNXR104036.
- L-Rhamnose [extracellular space] ⇌ L-Rhamnose [periplasm]. L-rhamnose transport via diffusion (extracellular to periplasm), encoded by ompC [ECO111_2952] or phoE [ECO111_0303] or ompF [ECO111_0997] or ompN [ECO111_1769]. Rhea 34995, 34998; MetaNetX MNXR104042.
- D-Sorbitol [extracellular space] ⇌ D-Sorbitol [periplasm]. D-sorbitol transport via diffusion (extracellular to periplasm), encoded by phoE [ECO111_0303] or ompF [ECO111_0997] or ompN [ECO111_1769] or ompC [ECO111_2952]. MetaNetX MNXR104288.
- Selenate [extracellular space] ⇌ Selenate [periplasm]. Selenate transport via diffusion (extracellular to periplasm), encoded by ompN [ECO111_1769] or ompF [ECO111_0997] or ompC [ECO111_2952] or phoE [ECO111_0303]. Rhea 34889, 34887; MetaNetX MNXR104327.
- L-Serine [extracellular space] ⇌ L-Serine [periplasm]. L-serine transport via diffusion (extracellular to periplasm), encoded by phoE [ECO111_0303] or ompF [ECO111_0997] or ompN [ECO111_1769] or ompC [ECO111_2952]. Rhea 35033, 35034; MetaNetX MNXR104354.
- Sucrose [extracellular space] ⇌ Sucrose [periplasm]. Sucrose transport transport via diffusion (extracellular to periplasm), encoded by phoE [ECO111_0303] or ompF [ECO111_0997] or ompN [ECO111_1769] or ompC [ECO111_2952]. MetaNetX MNXR104641.
- Sulfoacetate [extracellular space] ⇌ Sulfoacetate [periplasm]. Sulfoaceate transport via diffusion (extracellular to periplasm), encoded by ompN [ECO111_1769] or ompC [ECO111_2952] or phoE [ECO111_0303] or ompF [ECO111_0997]. MetaNetX MNXR104646.
- Shikimate [extracellular space] ⇌ Shikimate [periplasm]. Shikimate transport via diffusion (extracellular to periplasm), encoded by phoE [ECO111_0303] or ompF [ECO111_0997] or ompN [ECO111_1769] or ompC [ECO111_2952]. MetaNetX MNXR104394.
- Selenite [extracellular space] ⇌ Selenite [periplasm]. Selenite transport via diffusion (extracellular to periplasm), encoded by ompN [ECO111_1769] or ompF [ECO111_0997] or ompC [ECO111_2952] or phoE [ECO111_0303]. Rhea 34894, 34891; MetaNetX MNXR104325.
- D-tartrate [extracellular space] ⇌ D-tartrate [periplasm]. D-tartrate transport via diffusion (extracellular to periplasm), encoded by ompN [ECO111_1769] or ompC [ECO111_2952] or phoE [ECO111_0303] or ompF [ECO111_0997]. Rhea 35199, 35200; MetaNetX MNXR104722.
- L-tartrate [extracellular space] ⇌ L-tartrate [periplasm]. Tartrate transport via diffusion (extracellular to periplasm), encoded by phoE [ECO111_0303] or ompF [ECO111_0997] or ompN [ECO111_1769] or ompC [ECO111_2952]. MetaNetX MNXR104724.
- Sulfur dioxide [extracellular space] ⇌ Sulfur dioxide [periplasm]. SO2 transport via diffusion (extracellular to periplasm), encoded by phoE [ECO111_0303] or ompF [ECO111_0997] or ompN [ECO111_1769] or ompC [ECO111_2952]. MetaNetX MNXR104456.
- Sulfite [extracellular space] ⇌ Sulfite [periplasm]. Sulfite transport via diffusion (extracellular to periplasm), encoded by phoE [ECO111_0303] or ompF [ECO111_0997] or ompN [ECO111_1769] or ompC [ECO111_2952]. MetaNetX MNXR104460.
- Sulfate [extracellular space] ⇌ Sulfate [periplasm]. Sulfate transport via diffusion (extracellular to periplasm), encoded by phoE [ECO111_0303] or ompF [ECO111_0997] or ompN [ECO111_1769] or ompC [ECO111_2952]. Rhea 34983, 34984; MetaNetX MNXR104469.
- Taurine [extracellular space] ⇌ Taurine [periplasm]. Taurine transport via diffusion (extracellular to periplasm), encoded by phoE [ECO111_0303] or ompF [ECO111_0997] or ompN [ECO111_1769] or ompC [ECO111_2952]. MetaNetX MNXR104733.
- Thiocyanate [extracellular space] ⇌ Thiocyanate [periplasm]. Thiocyanate transport via diffusion (extracellular to periplasm), encoded by phoE [ECO111_0303] or ompF [ECO111_0997] or ompN [ECO111_1769] or ompC [ECO111_2952]. MetaNetX MNXR104749.
- Spermidine [extracellular space] ⇌ Spermidine [periplasm]. Spermidine transport via diffusion (extracellular to periplasm), encoded by phoE [ECO111_0303] or ompF [ECO111_0997] or ompN [ECO111_1769] or ompC [ECO111_2952]. Rhea 35040, 35039; MetaNetX MNXR104495.
- Thymidine [extracellular space] ⇌ Thymidine [periplasm]. Thymidine transport via diffusion (extracellular to periplasm), encoded by phoE [ECO111_0303] or ompF [ECO111_0997] or ompN [ECO111_1769] or ompC [ECO111_2952]. MetaNetX MNXR104821.
- Thiamin [extracellular space] ⇌ Thiamin [periplasm]. Thiamine transport via diffusion (extracellular to periplasm), encoded by phoE [ECO111_0303] or ompF [ECO111_0997] or ompN [ECO111_1769] or ompC [ECO111_2952]. MetaNetX MNXR131128.
- Succinate [extracellular space] ⇌ Succinate [periplasm]. Succinate transport via diffusion (extracellular to periplasm), encoded by phoE [ECO111_0303] or ompF [ECO111_0997] or ompN [ECO111_1769] or ompC [ECO111_2952]. MetaNetX MNXR104619.
- L-Threonine O-3-phosphate [extracellular space] ⇌ L-Threonine O-3-phosphate [periplasm]. Phospho-L-threonine transport via diffusion (extracellular to periplasm), encoded by phoE [ECO111_0303] or ompF [ECO111_0997] or ompN [ECO111_1769] or ompC [ECO111_2952]. MetaNetX MNXR104845.
- Thymine [extracellular space] ⇌ Thymine [periplasm]. Thymine transport via diffusion (extracellular to periplasm), encoded by ompF [ECO111_0997] or ompN [ECO111_1769] or ompC [ECO111_2952] or phoE [ECO111_0303]. MetaNetX MNXR104853.
- L-Threonine [extracellular space] ⇌ L-Threonine [periplasm]. L-threonine transport via diffusion (extracellular to periplasm), encoded by phoE [ECO111_0303] or ompF [ECO111_0997] or ompN [ECO111_1769] or ompC [ECO111_2952]. Rhea 35022, 35020; MetaNetX MNXR104852.
- Trimethylamine N-oxide [extracellular space] ⇌ Trimethylamine N-oxide [periplasm]. Trimethylamine N-oxide transport via diffusion (extracellular to periplasm), encoded by phoE [ECO111_0303] or ompF [ECO111_0997] or ompN [ECO111_1769] or ompC [ECO111_2952]. MetaNetX MNXR104882.
- Trimethylamine [extracellular space] ⇌ Trimethylamine [periplasm]. Trimethylamine transport via diffusion (extracellular to periplasm), encoded by phoE [ECO111_0303] or ompF [ECO111_0997] or ompN [ECO111_1769] or ompC [ECO111_2952]. MetaNetX MNXR104884.
- L-Tyrosine [extracellular space] ⇌ L-Tyrosine [periplasm]. L-tyrosine transport via diffusion (extracellular to periplasm), encoded by phoE [ECO111_0303] or ompF [ECO111_0997] or ompN [ECO111_1769] or ompC [ECO111_2952]. MetaNetX MNXR105002.
- UDP-N-acetyl-D-glucosamine [extracellular space] ⇌ UDP-N-acetyl-D-glucosamine [periplasm]. UDP-N-acetyl-D-glucosamine transport via diffusion (extracellular to periplasm), encoded by phoE [ECO111_0303] or ompF [ECO111_0997] or ompN [ECO111_1769] or ompC [ECO111_2952]. MetaNetX MNXR105021.
- Trehalose [extracellular space] ⇌ Trehalose [periplasm]. Trehalose transport via diffusion (extracellular to periplasm), encoded by phoE [ECO111_0303] or ompF [ECO111_0997] or ompN [ECO111_1769] or ompC [ECO111_2952]. Rhea 17631, 17632; MetaNetX MNXR104933.
- L-Tryptophan [extracellular space] ⇌ L-Tryptophan [periplasm]. L-tryptophan transport via diffusion (extracellular to periplasm), encoded by phoE [ECO111_0303] or ompF [ECO111_0997] or ompN [ECO111_1769] or ompC [ECO111_2952]. MetaNetX MNXR104949.
- Thiosulfate [extracellular space] ⇌ Thiosulfate [periplasm]. Thiosulfate transport via diffusion (extracellular to periplasm), encoded by phoE [ECO111_0303] or ompF [ECO111_0997] or ompN [ECO111_1769] or ompC [ECO111_2952]. Rhea 32808, 32810; MetaNetX MNXR104966.
- UDP-N-acetyl-D-galactosamine [extracellular space] ⇌ UDP-N-acetyl-D-galactosamine [periplasm]. UDP-N-acetyl-D-galactosamine transport via diffusion (extracellular to periplasm), encoded by phoE [ECO111_0303] or ompF [ECO111_0997] or ompN [ECO111_1769] or ompC [ECO111_2952]. MetaNetX MNXR105046.
- UDPgalactose [extracellular space] ⇌ UDPgalactose [periplasm]. UDPgalactose transport via diffusion (extracellular to periplasm), encoded by phoE [ECO111_0303] or ompF [ECO111_0997] or ompN [ECO111_1769] or ompC [ECO111_2952]. MetaNetX MNXR105061.
- UDP-D-glucuronate [extracellular space] ⇌ UDP-D-glucuronate [periplasm]. UDP-D-glucuronate transport via diffusion (extracellular to periplasm), encoded by phoE [ECO111_0303] or ompF [ECO111_0997] or ompN [ECO111_1769] or ompC [ECO111_2952]. MetaNetX MNXR105066.
- Tetracycline [extracellular space] ⇌ Tetracycline [periplasm]. Tetracycline transport via diffusion (extracellular to periplasm), encoded by ompN [ECO111_1769] or ompC [ECO111_2952] or ompF [ECO111_0997] or phoE [ECO111_0303]. Rhea 35242, 35240; MetaNetX MNXR104976.
- Tungstate [extracellular space] ⇌ Tungstate [periplasm]. Tungstate transport via diffusion (extracellular to periplasm), encoded by ompC [ECO111_2952] or ompN [ECO111_1769] or phoE [ECO111_0303] or ompF [ECO111_0997]. Rhea 32842, 32841; MetaNetX MNXR104979.
- Tyramine [extracellular space] ⇌ Tyramine [periplasm]. Tyramine transport via diffusion (extracellular to periplasm), encoded by phoE [ECO111_0303] or ompF [ECO111_0997] or ompN [ECO111_1769] or ompC [ECO111_2952]. MetaNetX MNXR104985.
- UDPglucose [extracellular space] ⇌ UDPglucose [periplasm]. UDPglucose transport via diffusion (extracellular to periplasm), encoded by phoE [ECO111_0303] or ompF [ECO111_0997] or ompN [ECO111_1769] or ompC [ECO111_2952]. MetaNetX MNXR143086.
- Phosphotyrosine [extracellular space] ⇌ Phosphotyrosine [periplasm]. Phopho-L-tyrosine transport via diffusion (extracellular to periplasm), encoded by ompC [ECO111_2952] or phoE [ECO111_0303] or ompF [ECO111_0997] or ompN [ECO111_1769]. MetaNetX MNXR104999.
- Urea [extracellular space] ⇌ Urea [periplasm]. Urea transport via diffusion (extracellular to periplasm), encoded by phoE [ECO111_0303] or ompF [ECO111_0997] or ompN [ECO111_1769] or ompC [ECO111_2952]. Rhea 32802, 32799; MetaNetX MNXR105156.
- UMP [extracellular space] ⇌ UMP [periplasm]. UMP transport via diffusion (extracellular to periplasm), encoded by ompF [ECO111_0997] or ompN [ECO111_1769] or ompC [ECO111_2952] or phoE [ECO111_0303]. Rhea 27927, 27929; MetaNetX MNXR105127.
- Uracil [extracellular space] ⇌ Uracil [periplasm]. Uracil transport via diffusion (extracellular to periplasm), encoded by phoE [ECO111_0303] or ompF [ECO111_0997] or ompN [ECO111_1769] or ompC [ECO111_2952]. Rhea 27320, 28622; MetaNetX MNXR105147.
- L-Valine [extracellular space] ⇌ L-Valine [periplasm]. L-valine transport via diffusion (extracellular to periplasm), encoded by phoE [ECO111_0303] or ompF [ECO111_0997] or ompN [ECO111_1769] or ompC [ECO111_2952]. Rhea 29706, 29703; MetaNetX MNXR105190.
- Xanthine [extracellular space] ⇌ Xanthine [periplasm]. Xanthine transport via diffusion (extracellular to periplasm), encoded by phoE [ECO111_0303] or ompF [ECO111_0997] or ompN [ECO111_1769] or ompC [ECO111_2952]. MetaNetX MNXR105226.
- Xanthosine 5'-phosphate [extracellular space] ⇌ Xanthosine 5'-phosphate [periplasm]. XMP transport via diffusion (extracellular to periplasm), encoded by phoE [ECO111_0303] or ompF [ECO111_0997] or ompN [ECO111_1769] or ompC [ECO111_2952]. MetaNetX MNXR105231.
- L-Phenylalanine [extracellular space] ⇌ L-Phenylalanine [periplasm]. L-phenylalanine transport via diffusion (extracellular to periplasm), encoded by phoE [ECO111_0303] or ompF [ECO111_0997] or ompN [ECO111_1769] or ompC [ECO111_2952]. Rhea 27952, 27951; MetaNetX MNXR102637.
- Xanthosine [extracellular space] ⇌ Xanthosine [periplasm]. Xanthosine transport via diffusion (extracellular to periplasm), encoded by phoE [ECO111_0303] or ompF [ECO111_0997] or ompN [ECO111_1769] or ompC [ECO111_2952]. MetaNetX MNXR105247.
- L-Xylulose [extracellular space] ⇌ L-Xylulose [periplasm]. L-xylulose transport via diffusion (extracellular to periplasm), encoded by phoE [ECO111_0303] or ompF [ECO111_0997] or ompN [ECO111_1769] or ompC [ECO111_2952]. MetaNetX MNXR138931.
- D-Xylose [extracellular space] ⇌ D-Xylose [periplasm]. D-xylose transport via diffusion (extracellular to periplasm), encoded by phoE [ECO111_0303] or ompF [ECO111_0997] or ompN [ECO111_1769] or ompC [ECO111_2952]. MetaNetX MNXR105270.
- Phosphate [extracellular space] ⇌ Phosphate [periplasm]. Phosphate transport via diffusion (extracellular to periplasm), encoded by phoE [ECO111_0303] or ompF [ECO111_0997] or ompN [ECO111_1769] or ompC [ECO111_2952]. Rhea 32824, 32826; MetaNetX MNXR102871.
- Zinc [extracellular space] ⇌ Zinc [periplasm]. Zinc (Zn+2) transport via diffusion (extracellular to periplasm), encoded by phoE [ECO111_0303] or ompF [ECO111_0997] or ompN [ECO111_1769] or ompC [ECO111_2952]. Rhea 29353, 29351; MetaNetX MNXR105280.
- D Arabinose [extracellular space] ⇌ D Arabinose [periplasm]. D-arabinose transport via diffusion (extracellular to periplasm), encoded by phoE [ECO111_0303] or ompF [ECO111_0997] or ompN [ECO111_1769] or ompC [ECO111_2952]. MetaNetX MNXR95912.